Organism: Helicobacter pylori (strain J99 / ATCC 700824) (Campylobacter pylori J99)

Sub-pathway: dimethylallyl diphosphate from (2E)-4-hydroxy-3-methylbutenyl diphosphate
Step 1 of 1: 4-hydroxy-3-methylbut-2-enyl diphosphate reductase, gene ispH (jhp_0981), UniProt P65186, EC 1.17.7.4
  isopentenyl diphosphate + 2 oxidized [2Fe-2S]-[ferredoxin] + H2O = (2E)-4-hydroxy-3-methylbut-2-enyl diphosphate + 2 reduced [2Fe-2S]-[ferredoxin] + 2 H(+) [RHEA:24488]
  dimethylallyl diphosphate + 2 oxidized [2Fe-2S]-[ferredoxin] + H2O = (2E)-4-hydroxy-3-methylbut-2-enyl diphosphate + 2 reduced [2Fe-2S]-[ferredoxin] + 2 H(+) [RHEA:24825]
  Cofactors: [4Fe-4S] cluster
  Evidence for the pathway: by sequence model

Pathway: dimethylallyl diphosphate biosynthesis (isoprenoid biosynthesis) in Helicobacter pylori (strain J99 / ATCC 700824) (Campylobacter pylori J99).
